PERK signaling pathway in modulating skeletal phenotype
Inhibiting the integrated stress response pathway prevents aberrant chondrocyte differentiation thereby alleviating chondrodysplasia. Cheng Wang, et al. eLife. 2018;7:e37673. PMC6053305, F10

ISRIB eased the MCDS symptoms by inhibiting the ectopic expression of ATF4, induced by inactive eIF2(p)-eIF2B complex, and the consequent expression of Sox9.

Text mining of the figure suggests these Homo sapiens genes: ATF4, SOX9, FGF21
